Reaction: GDP + Phosphatidylinositol mannoside (tuberculosis) = GDP-alpha-D-mannose + Phosphatidyl 1D myo inositol (C16:0, C19:0)
Not balanced or not checked.

The same reaction in each source database:
- BiGG: GDP C10H12N5O11P2 + H+ + Phosphatidylinositol mannoside (tuberculosis) = GDP-D-mannose + Phosphatidyl 1D myo inositol (C16:0, C19:0)
- ModelSEED: GDP-mannose + phosphatidyl 1D myo inositol (C16:0, C19:0) = GDP + phosphatidylinositol mannoside (tuberculosis)

Names: Glycolipid 1,6-alpha-D-mannosyltransferase; G16MTM1

Source identifiers: BiGG G16MTM1, ModelSEED rxn10734
MetaNetX MNXR153650
